SEC14L1 (Homo sapiens): relations recorded in Comparative Toxicogenomics Database

SEC14L1 is affected by (-)-epigallocatechin 3-gallate [PMID 22079256]; 17beta-estradiol [PMID 17404688, 20660070]; 2,3,7,8-tetrachlorodibenzodioxine [PMID 20106945, 21632981, 34747641]; FR900359 [PMID 37730182]; acrolein [PMID 32699268]; aflatoxin B1 [PMID 20106945, 27153756]; alpha phellandrene [PMID 25075043]; alpha-pinene [PMID 32699268]; atrazine [PMID 22378314, 25929836]; benzo[a]pyrene [PMID 26238291, 27901495, 32234424]; benzo[a]pyrene diol epoxide I [PMID 20018196, 26238291]; bisphenol A [PMID 25047013, 31601247, 33221593, 34947998, 36232920]; caffeine [PMID 35688186]; calcitriol [PMID 16002434, 21592394]; cobalt dichloride [PMID 19320972]; copper(II) oxide [PMID 22077320]; copper(II) sulfate [PMID 19549813]; cyclosporin A [PMID 20106945, 25562108]; cytarabine [PMID 21198554]; dimethylarsinous acid [PMID 23487506]; doxorubicin [PMID 29803840]; fonofos [PMID 22847954]; fulvestrant [PMID 31601247]; ozone [PMID 32699268, 35430440]; parathion [PMID 22847954].
SEC14L1 is affected by potassium chromate [PMID 22079256]; progesterone [PMID 17404688, 18037150, 18070364, 20660070]; sodium dodecyl sulfate [PMID 31734321]; terbufos [PMID 22847954]; tert-butyl hydroperoxide [PMID 15336504]; testosterone [PMID 21592394]; testosterone enanthate [PMID 17440010]; valproic acid [PMID 23179753, 24935251, 28001369, 29154799]; volatile organic compound [PMID 32699268].